Pathway figure: Molecular mechanisms for PGE2‐cytokine crosstalk in facilitation of adaptive Th1 and Th17 cell responses
Paper: Prostaglandin‐cytokine crosstalk in chronic inflammation. Chengcan Yao, et al. Br J Pharmacol. 2019 Feb;176(3):337-354. PMC6329627, Figure 3
Text mining of the figure suggests these Homo sapiens genes: CD28, CD40, CRTC2, IL12RB2, STAT3, IL2, IL23R

Caption: Molecular mechanisms for PGE2‐cytokine crosstalk in facilitation of adaptive Th1 and Th17 cell responses. (A) PGE2 through EP2/EP4 receptors activates the cAMP‐PKA‐CREB/CRTC2 pathway that in turn drives the expression of IL‐12β2 and IFN‐γ 1 receptors (R) and amplifies cytokine signalling, leading to facilitation of Th1 cell differentiation. Additionally, activation of PI3K by strengthened CD28 costimulation and that by EP2/EP4 receptors further supports Th1 cell differentiation by antagonizing cAMP/PKA‐mediated suppression of TCR activation. (B) IL‐23 induces COX‐2 expression and low levels of PGE2 production by activated Th17 cells. T‐cell‐intrinsic PGE2 then acts back on Th17 cells for the induction of IL‐23 receptor (and possibly also IL‐1 receptor) through the positive feedback IL‐23‐PGE2‐EP2/EP4‐cAMP‐PKA‐STAT3/CREB/NF‐κB‐IL‐23 receptor loop, leading to the generation of pathogenic Th17 cells by synergistic actions with IL‐23 and/or IL‐1. CREB and CRTC2 can also directly drive IL‐17A gene expression by binding to its promoter. (C) Activation of NF‐κB induced by TLR or CD40 engagement on DCs induces the early phase of IL‐23 p19 gene expression. NF‐κB also induces DCs to express COX2 and PGE2, which then further amplifies NF‐κB signalling for the IL‐23 p19 expression through the EP2/EP4‐cAMP‐PKA‐CREB pathways. PGE2 can also induce IL‐23 p19 expression through cAMP‐Epac pathway‐activated C/EBPβ.
